Zeaxanthin biosynthesis: steps and enzymes across species

Class: Carotenoid biosynthesis. Curated in 2 organisms.

Members:
- Beta-carotene hydroxylase (EC 1.14.15.24), 1 protein: all-trans-beta-carotene + 4 reduced [2Fe-2S]-[ferredoxin] + 2 O2 + 4 H(+) = all-trans-zeaxanthin + 4 oxidized [2Fe-2S]-[ferredoxin] + 2 H2O
- Beta-carotene hydroxylase (EC 1.-.-.-), 1 protein
